MNXR102022: Carnitine O-palmitoyltransferase

Reaction: (15Z)-tetracosenoyl-CoA (MNXM1103643) + (R)-carnitine (MNXM1105737) = CoA (MNXM727276) + Nervonyl carnitine (MNXM8942)
Mass and charge balanced.
Compounds:
- (15Z)-tetracosenoyl-CoA (MNXM1103643; chebi:74128), C45H76N7O17P3S, charge -4, SMILES CCCCCCCC/C=C\CCCCCCCCCCCCCC(=O)SCCNC(=O)CCNC(=O)[C@H](O)C(C)(C)COP(=O)([O-])OP(=O)([O-])OC[C@H]1O[C@@H](N2C=NC3=C2N=CN=C3N)[C@H](O)[C@@H]1OP(=O)([O-])[O-]
- (R)-carnitine (MNXM1105737; chebi:16347), C7H15NO3, charge 0, SMILES C[N+](C)(C)C[C@H](O)CC(=O)[O-]
- CoA (MNXM727276; chebi:57287), C21H32N7O16P3S, charge -4, SMILES CC(C)(COP(=O)([O-])OP(=O)([O-])OC[C@H]1O[C@@H](N2C=NC3=C2N=CN=C3N)[C@H](O)[C@@H]1OP(=O)([O-])[O-])[C@@H](O)C(=O)NCCC(=O)NCCS
- Nervonyl carnitine (MNXM8942; biggM:nrvnccrn), C31H59NO4, charge 0, SMILES CCCCCCCCC=CCCCCCCCCCCCCCC(=O)O[C@@H](CC(=O)[O-])C[N+](C)(C)C

The same reaction in each source database:
- BiGG NRVNCCPT1 (Carnitine O-palmitoyltransferase): Coenzyme A + Nervonyl carnitine = L-Carnitine + Nervonyl coenzyme A
- BiGG NRVNCCPT2 (Carnitine transferase): L-Carnitine + Nervonyl coenzyme A = Coenzyme A + Nervonyl carnitine
